XRN2: innate immunity interactions
Curated in InnateDB. Organism: Homo sapiens.

BMI1 physically associates with XRN2 (physical association). coimmunoprecipitation, epithelial cell, prostate gland, PMID 24457600